Organism: Equus caballus (Horse)

Member: 3 beta-hydroxysteroid dehydrogenase/Delta 5-->4-isomerase, gene HSD3B, UniProt O46516, EC 1.1.1.145, 5.3.3.1
  a 3beta-hydroxy-Delta(5)-steroid + NAD(+) = a 3-oxo-Delta(5)-steroid + NADH + H(+) [RHEA:24076]
  a 3-oxo-Delta(5)-steroid = a 3-oxo-Delta(4)-steroid [RHEA:14709]
  Location: Endoplasmic reticulum membrane; Single-pass membrane protein. Mitochondrion membrane; Single-pass membrane protein

Pathway: steroid biosynthesis (lipid metabolism) in Equus caballus (Horse).
